Text mining of the figure suggests these Homo sapiens genes: BRAF, KRAS, STAT3, CXCR1, CXCR2, IL17A, IL22

Caption: Inflammatory induction of the colorectal cancer (CRC) occurrence. Deterioration of the intestinal ecological environment leads to the propagation of pathogenic microorganisms and imbalance in the microbial flora. Intestinal epithelial cells activate the NF-kB pathway to drive the inflammation. As the result, a large number of inflammation factors are released to induce the occurrence of CRC.
Paper: Progress in Research on Colorectal Cancer-Related Microorganisms and Metabolites. Shuwen Han, et al. Cancer Manag Res. 2020;12:8703-8720. PMC7518784, F2
Pathway figure: Inflammatory induction of the colorectal cancer (CRC) occurrence
